Pathway figure: hCG signaling and effects on leiomyomal cells
Paper: Human Chorionic Gonadotrophin as a Possible Mediator of Leiomyoma Growth during Pregnancy: Molecular Mechanisms. Veronica Sarais, et al. Int J Mol Sci. 2017 Sep;18(9):2014. PMC5618662, F2
Automatic matches of the figure's words to Mus musculus gene names (unchecked): Prl, ac, Prlr, Cdk1

Caption: hCG signaling and effects on leiomyomal cells. In human myometrial smooth muscle and leiomyomas cells, hCG: (I) activates the cAMP/PKA signaling pathway causing changes in the expression of several target genes mediated by related transcription factors such as CREB; (II) promotes cell cycle, increasing expressions of key proteins like PCNA, cyclin E and cdc2; and (III) promotes production of prolactin that, directly and through autocrine/paracrine effect, increases cell proliferation. The signaling pathways regulating cell cycle progression genes in leiomyomal cells have not been clarified yet. hCG: human Chorionic Gonadotropin; LH: luteinizing hormone; LH/hCG rec: LH/hCG receptor; AC: Adenylate cyclase; PKA: protein kinase A; CREB: cAMP Responsive Element Binding Protein; CRE: cAMP Responsive Element; PCNA: Proliferating cell nuclear antigen; CDK1: cyclin-dependent kinase 1; PRL: Prolactin; PRL-R: Prolactin Receptor; the red arrows represent increased expression.
